2-aminobutanoate:2-oxoglutarate aminotransferase
KEGG reaction R10991

Equation:
(S)-2-Aminobutanoate + 2-Oxoglutarate <=> 2-Oxobutanoate + L-Glutamate

Compounds:
L-Glutamate (C00025, C5H9NO4)
2-Oxoglutarate (C00026, C5H6O5)
2-Oxobutanoate (C00109, C4H6O3)
(S)-2-Aminobutanoate (C02356, C4H9NO2)

Substrate-product pairs:
L-Glutamate / 2-Oxoglutarate (RC00006)
2-Oxobutanoate / (S)-2-Aminobutanoate (RC00006)

Pathways:
Cysteine and methionine metabolism (map00270)
Metabolic pathways (map01100)
2-Oxocarboxylic acid metabolism (map01210)

Enzymes:
branched-chain-amino-acid transaminase (EC 2.6.1.42)

Orthologs:
branched-chain amino acid aminotransferase (ilvE, K00826): human BCAT1, BCAT2; budding yeast BAT1, BAT2; Arabidopsis BCAT-1, BCAT-2, BCAT7, AT1G50110, BCAT3, ATBCAT-5; E. coli ilvE

Cross-references:
RHEA: 70226
